a plastoquinone + an L-alpha-amino acid + H2O = a plastoquinol + a 2-oxocarboxylate + NH4(+)
Rhea reaction RHEA:53020

Left side:
- a plastoquinone: POLYMER:9562; formula C8H8O2(C5H8)n, charge (0)(0)n; polymer of CHEBI:17757
- an L-alpha-amino acid [L-α-amino acid zwitterion]: CHEBI:59869; formula C2H4NO2R, charge 0; SMILES *[C@H]([NH3+])C(=O)[O-]
- H2O [water]: CHEBI:15377; formula H2O, charge 0; SMILES O
Right side:
- a plastoquinol: POLYMER:9561; formula C8H10O2(C5H8)n, charge (0)(0)n; polymer of CHEBI:62192
- a 2-oxocarboxylate [2-oxo monocarboxylic acid anion]: CHEBI:35179; formula C2O3R, charge -1; SMILES [1*]C(=O)C(=O)[O-]
- NH4(+) [ammonium]: CHEBI:28938; formula H4N, charge 1; SMILES [NH4+]
Status: approved, chemically balanced.
General form of 1 reaction(s):
- a plastoquinone + L-arginine + H2O = a plastoquinol + 5-guanidino-2-oxopentanoate + NH4(+) (RHEA:53024)

Enzymes curated in Swiss-Prot (1 proteins, 1 organisms):
- Synechocystis sp. (strain ATCC 27184 / PCC 6803 / Kazusa): slr0782, L-amino acid dehydrogenase (Q55629; curator inference; PMID:19213808)

Literature: PMID:19213808
